4-hydroxymandelate degradation (BRENDA pathway; reactions matched in BKMS-react)

1. 3-oxoadipate enol-lactone + H2O = 3-oxoadipate
   enzyme: 3-oxoadipate enol-lactonase (EC 3.1.1.24)
   note: natural substrates
   ids: KEGG R02991; MetaCyc 3-OXOADIPATE-ENOL-LACTONASE-RXN; BRENDA BR11711
2. cis,cis-butadiene-1,2,4-tricarboxylate = 2-carboxy-2,5-dihydro-5-oxofuran-2-acetate
   enzyme: 3-carboxy-cis,cis-muconate cycloisomerase (EC 5.5.1.2); Carboxy-cis,cis-muconate cyclase (EC 5.5.1.5)
   note: natural substrates
   ids: KEGG R03307,R03308; MetaCyc 5.5.1.2-RXN,CARBOXY-CISCIS-MUCONATE-CYCLASE-RXN; SABIO-RK 3123; BRENDA BR260,BR263
3. 4-hydroxybenzaldehyde + NAD+ + H2O = 4-hydroxybenzoate + NADH + H+
   enzyme: benzaldehyde dehydrogenase (NAD+) (EC 1.2.1.28) [Homo sapiens ALDH1A1, ALDH1B1, ALDH3A1, ALDH3B1; Mus musculus Aldh1a1, Aldh1b1, Aldh3a1, Aldh3b1; Bacillus subtilis subsp. subtilis str. 168 yfmT]; aryl-aldehyde dehydrogenase (EC 1.2.1.29); aldehyde dehydrogenase (NAD+) (EC 1.2.1.3) [Homo sapiens ALDH1A1, ALDH1B1, ALDH3A2, ALDH3B2, ALDH7A1, ALDH9A1, ALDH2; Mus musculus Aldh1a1, Aldh1a7, Aldh1b1, Aldh3a2, Aldh3b2, Aldh3b3, Aldh7a1, Aldh9a1, Aldh2; Saccharomyces cerevisiae S288C ALD2, ALD3, HFD1; Arabidopsis thaliana ALDH22A1, ALDH2B4, ALDH2B7, ALDH2C4, ALDH3F1, ALDH3H1, ALDH3I1, ALDH7B4; Bacillus subtilis subsp. subtilis str. 168 ywdH, aldX, dhaS, aldY]; 4-hydroxybenzaldehyde dehydrogenase (NAD+) (EC 1.2.1.64) [Saccharomyces cerevisiae S288C HFD1]; salicylaldehyde dehydrogenase (EC 1.2.1.65); vanillin dehydrogenase (EC 1.2.1.67) [Bacillus subtilis subsp. subtilis str. 168 yfmT]; 4-hydroxybenzaldehyde dehydrogenase (NADP+) (EC 1.2.1.96)
   note: natural substrates
   ids: KEGG R01293; MetaCyc HYDROXYBENZALDEHYDE-OXIDATION-NAD-RXN,RXN-13394_WOP; SABIO-RK 1508; BRENDA BR29420
4. 4-hydroxybenzaldehyde + NADP+ + H2O = 4-hydroxybenzoate + NADPH + 2 H+
   enzyme: aldehyde dehydrogenase (NADP+) (EC 1.2.1.4) [Saccharomyces cerevisiae S288C ALD5, ALD6; Escherichia coli K-12 aldB]; aldehyde dehydrogenase [NAD(P)+] (EC 1.2.1.5) [Homo sapiens ALDH3A1, ALDH3B1; Mus musculus Aldh3a1, Aldh3b1; Saccharomyces cerevisiae S288C ALD4]; vanillin dehydrogenase (EC 1.2.1.67) [Bacillus subtilis subsp. subtilis str. 168 yfmT]; benzaldehyde dehydrogenase (NADP+) (EC 1.2.1.7) [Homo sapiens ALDH3A1, ALDH3B1; Mus musculus Aldh3a1, Aldh3b1]; 4-hydroxybenzaldehyde dehydrogenase (NADP+) (EC 1.2.1.96)
   note: natural substrates
   ids: KEGG R01294; MetaCyc HYDROXYBENZALDEHYDE-OXIDATION-NADP-RXN,RXN-13394; SABIO-RK 1509; BRENDA BR51337
5. (R)-2-carboxy-2,5-dihydro-5-oxofuran-2-acetate = 4,5-dihydro-5-oxofuran-2-acetate + CO2
   enzyme: 4-carboxymuconolactone decarboxylase (EC 4.1.1.44)
   note: natural substrates
   ids: KEGG R03470; MetaCyc 4-CARBOXYMUCONOLACTONE-DECARBOXYLASE-RXN; BRENDA BR3361,BS18492
6. succinyl-CoA + 3-oxoadipate = succinate + 3-oxoadipyl-CoA
   enzyme: 3-oxoadipate CoA-transferase (EC 2.8.3.6)
   note: natural substrates
   ids: KEGG R02990; MetaCyc 3-OXOADIPATE-COA-TRANSFERASE-RXN; SABIO-RK 2842; BRENDA BR48131
7. p-hydroxy-D-mandelate = p-hydroxy-L-mandelate
   enzyme: mandelate racemase (EC 5.1.2.2)
   note: natural substrates
   ids: KEGG R04161; MetaCyc HYDROXY-MANDELATE-RACEMASE-RXN; BRENDA BS186625
8. 4-hydroxybenzoate + NADPH + H+ + O2 = 3,4-dihydroxybenzoate + NADP+ + H2O
   enzyme: 4-hydroxybenzoate 3-monooxygenase (EC 1.14.13.2); 4-hydroxybenzoate 3-monooxygenase [NAD(P)H] (EC 1.14.13.33)
   note: NADH (ec 1.14.13.33, see R1296); natural substrates
   ids: KEGG R01298; MetaCyc 1.14.13.33-RXN,4-HYDROXYBENZOATE-3-MONOOXYGENASE-RXN; BRENDA BR36759
9. 3,4-dihydroxybenzoate + O2 = 3-carboxy-cis,cis-muconate
   enzyme: protocatechuate 3,4-dioxygenase (EC 1.13.11.3)
   note: natural substrates
   ids: KEGG R01631; MetaCyc PROTOCATECHUATE-34-DIOXYGENASE-RXN; BRENDA BR40477
Gene names in square brackets are Swiss-Prot proteins with that EC number.